e_coli_core: Pyruvate Metabolism
Organism: Escherichia coli str. K-12 substr. MG1655
6 reactions and 17 genes.

reaction | equation | compartment | EC | gene rule | PMID
Alcohol dehydrogenase (ethanol) | Nicotinamide adenine dinucleotide + Ethanol ⇌ H+ + Nicotinamide adenine dinucleotide - reduced + Acetaldehyde | cytosol | 1.1.1.1, 1.1.1.71 | frmA or adhP or adhE | -
Acetaldehyde dehydrogenase (acetylating) | Nicotinamide adenine dinucleotide + Acetaldehyde + Coenzyme A ⇌ H+ + Nicotinamide adenine dinucleotide - reduced + Acetyl-CoA | cytosol | 1.2.1.10 | mhpF or adhE | -
Phosphotransacetylase | Phosphate + Acetyl-CoA ⇌ Acetyl phosphate + Coenzyme A | cytosol | 2.3.1.8 | pta or eutD | -
Acetate kinase | Acetate + ATP ⇌ Acetyl phosphate + ADP | cytosol | 2.7.2.1, 2.7.2.15 | tdcD or ackA or purT | -
D-lactate dehydrogenase | D-Lactate + Nicotinamide adenine dinucleotide ⇌ H+ + Nicotinamide adenine dinucleotide - reduced + Pyruvate | cytosol | 1.1.1.28 | dld or ldhA | -
Pyruvate formate lyase | Pyruvate + Coenzyme A → Acetyl-CoA + Formate | cytosol | 2.3.1.54 | ((pflA and pflB) and grcA) or (pflA and pflB) or (pflA and tdcE) or (pflD and pflC) | -

Genes: pflA, pflB, grcA, tdcE, pflD, pflC, mhpF, adhE, frmA, adhP, tdcD, ackA, purT, pta, eutD, dld, ldhA